4-methylchrysene
Homo sapiens, Comparative Toxicogenomics Database, MeSH C529618

4-methylchrysene results in increased expression of mRNA:
- CYP1A1, CYP1A2, CYP1B1 (PMID 31087746)

4-methylchrysene results in increased expression of protein:
- CYP1A1, CYP1B1 (PMID 31087746)
